Pathway: riboflavin biosynthesis
Organism: Shewanella sp. (strain MR-4)

Class: Cofactor biosynthesis

Sub-pathway: 2-hydroxy-3-oxobutyl phosphate from D-ribulose 5-phosphate
Step 1 of 1: 3,4-dihydroxy-2-butanone 4-phosphate synthase, gene ribB (Shewmr4_0135), UniProt Q0HP01, EC 4.1.99.12
  D-ribulose 5-phosphate = (2S)-2-hydroxy-3-oxobutyl phosphate + formate + H(+) [RHEA:18457]
  Cofactors: Mg(2+), Mn(2+)
  Function: Catalyzes the conversion of D-ribulose 5-phosphate to formate and 3,4-dihydroxy-2-butanone 4-phosphate.
  Evidence for the pathway: by sequence model

Sub-pathway: 5-amino-6-(D-ribitylamino)uracil from GTP
Step 1 of 4: GTP cyclohydrolase-2, gene ribA (Shewmr4_2438), UniProt Q0HHF8, EC 3.5.4.25
  GTP + 4 H2O = 2,5-diamino-6-hydroxy-4-(5-phosphoribosylamino)-pyrimidine + formate + 2 phosphate + 3 H(+) [RHEA:23704]
  Cofactors: Zn(2+)
  Function: Catalyzes the conversion of GTP to 2,5-diamino-6-ribosylamino-4(3H)-pyrimidinone 5'-phosphate (DARP), formate and pyrophosphate.
  Evidence for the pathway: by sequence model

Sub-pathway: riboflavin from 2-hydroxy-3-oxobutyl phosphate and 5-amino-6-(D-ribitylamino)uracil
Step 1 of 2: 6,7-dimethyl-8-ribityllumazine synthase, gene ribH (Shewmr4_1099), UniProt Q0HL88, EC 2.5.1.78
  (2S)-2-hydroxy-3-oxobutyl phosphate + 5-amino-6-(D-ribitylamino)uracil = 6,7-dimethyl-8-(1-D-ribityl)lumazine + phosphate + 2 H2O + H(+) [RHEA:26152]
  Function: Catalyzes the formation of 6,7-dimethyl-8-ribityllumazine by condensation of 5-amino-6-(D-ribitylamino)uracil with 3,4-dihydroxy-2-butanone 4-phosphate. This is the penultimate step in the biosynthesis of riboflavin.
  Evidence for the pathway: by sequence model
